MIBiG BGC0002416: variobactin A, variobactin B

Organism: Variovorax paradoxus (NCBI taxon 34073)
Biosynthetic class: NRPS, Type I; PKS
Locus: KT362218.1
Annotation: completeness unknown, quality questionable.

Compounds
- variobactin A: SMILES CCCCCCCCCCCC(=O)NC(CCCN(O)C(C)=O)C1OC(=O)C(CCCN(O)C(C)=O)NC(=O)C(CCCNC(N)=O)NC(=O)C(CCCN)NC(=O)C(CO)NC(=O)C(C(O)C(=O)O)NC(=O)C1C; database ids npatlas:NPA032830
- variobactin B: SMILES CCCCCCCCCC(=O)NC(CCCN(O)C(C)=O)C1OC(=O)C(CCCN(O)C(C)=O)NC(=O)C(CCCNC(N)=O)NC(=O)C(CCCN)NC(=O)C(CO)NC(=O)C(C(O)C(=O)O)NC(=O)C1C; database ids npatlas:NPA032831

Genes, in cluster order
- var1 (ALG65337.1; 277 aa, + strand): Var1. predicted role: biosynthetic, additional; domain order Thioesterase
- var2 (ALG65338.1; 233 aa, + strand): Var2. predicted role: biosynthetic, additional; domain order ACPS
- var3 (ALG65336.1; 1741 aa, + strand): Var3. predicted role: biosynthetic; domain order CAL_domain - PCP - Condensation_LCL - AMP-binding - PCP
- var4 (ALG65339.1; 2345 aa, + strand): Var4. predicted role: biosynthetic; domain order PKS_KS(Hybrid-KS) - PKS_AT - PKS_KR - PCP - Condensation_LCL - TauD
- var5 (ALG65340.1; 1037 aa, + strand): Var5. predicted role: biosynthetic; domain order Condensation_LCL - AMP-binding - PCP
- var6 (ALG65341.1; 2583 aa, + strand): Var6. predicted role: biosynthetic; domain order Condensation_LCL - AMP-binding - PCP - Epimerization - TIGR01720 - Condensation_DCL - AMP-binding - PCP
- var7 (ALG65342.1; 2431 aa, + strand): Var7. predicted role: biosynthetic; domain order Condensation_LCL - AMP-binding - PCP - Condensation_Dual - AMP-binding - PCP - Thioesterase
- var8 (ALG65343.1; 815 aa, - strand): Var8. predicted role: transport
- var9 (ALG65344.1; 342 aa, - strand): Var9
- var10 (ALG65345.1; 192 aa, - strand): Var10. predicted role: regulatory
- var11 (ALG65346.1; 439 aa, - strand): Var11. predicted role: biosynthetic; domains Orn_monoox
- var12 (ALG65347.1; 368 aa, - strand): Var12. predicted role: biosynthetic, additional
- var13 (ALG65348.1; 261 aa, - strand): Var13
- var14 (ALG65349.1; 559 aa, + strand): Var14. predicted role: transport

References: PMID 26412281